Candidate Homo sapiens genes, from OCR of the figure and alias matching: HSF1, ENO2, TPI1, IYD, FBP1

Caption: The metabolic shift pathway of yeast Saccharomyces cerevisiae according to the dynamic regulatory modeling in Table 2. The related genes are represented as ovals with different colors of light blue (fermentation), light yellow (gluconeogenesis), and gray (other relevant genes not as target genes). There are three types of lines with colors of red (activation), blue (repression), and black. In addition to the black line representing the signal pipes from genes, the red lines are shown depending on the degree of activation whilst the blue lines are shown depending on the degree of repression. The black square symbol attached on the lines is the bifurcate node from the same signal source. And the circle symbol attached on the lines is the collecting nodes from different signal sources. The colored degree bar between activation and repression is also shown in the bottom of the figure.
Paper: Quantitative inference of dynamic regulatory pathways via microarray data. Wen-Chieh Chang, et al. BMC Bioinformatics. 2005;6:44-44. PMC555938, F6
Pathway figure: The metabolic shift pathway of yeast Saccharomyces cerevisiae according to the dynamic regulatory modeling in Table 2
